Relations of Homo sapiens SLCO1B7 in Comparative Toxicogenomics Database, through Pathway Commons
Pathway Commons computed the links between genes from records about chemicals. Many just mean that two genes share a chemical or a treatment in the cited papers.

SLCO1B7 is affected by 2,3,7,8-tetrachlorodibenzodioxine [PMID 26159488]; CGP 52608 [PMID 28238834]; N(alpha)-methyl-L-tryptophan [PMID 31054353]; bisphenol A [PMID 31715268]; cisplatin [PMID 27392435]; endosulfan [PMID 26159488].
SLCO1B7 is in a complex with RORA.